Reaction: linoleoyl-CoA,ferrocytochrome-b5:oxygen oxidoreductase (15,16 cis-dehydrogenating)
KEGG reaction R12205

[Equation]
Linoleoyl-CoA + 2 Ferrocytochrome b5 + Oxygen + 2 H+ <=> (9Z,12Z,15Z)-Octadecatrienoyl-CoA + 2 Ferricytochrome b5 + 2 H2O

[Compounds]
  H2O (C00001, H2O)
  Oxygen (C00007, O2)
  H+ (C00080, H)
  Ferricytochrome b5 (C00996)
  Ferrocytochrome b5 (C00999)
  Linoleoyl-CoA (C02050, C39H66N7O17P3S)
  (9Z,12Z,15Z)-Octadecatrienoyl-CoA (C16162, C39H64N7O17P3S)

[Substrate-product pairs]
  Linoleoyl-CoA / (9Z,12Z,15Z)-Octadecatrienoyl-CoA (RC00917)

[Pathways]
  Biosynthesis of unsaturated fatty acids (map01040)
  Fatty acid metabolism (map01212)

[Enzymes]
  (EC 1.14.19.-)

[Orthologs]
  bifunctional Delta-12/omega-3 fatty acid desaturase (K22993)
  omega-3 fatty acid desaturase (Delta-15 desaturase) (FAD3, K23006)

[Cross-references]
  RHEA: 66043
